Organism: Ralstonia nicotianae (strain ATCC BAA-1114 / GMI1000) (Ralstonia solanacearum)

Sub-pathway: dinitrogen from nitrate
Step 4 of 4: Nitrous-oxide reductase, gene nosZ (RSp1368), UniProt Q8XQB8, EC 1.7.2.4
  N2 + 2 Fe(III)-[cytochrome c] + H2O = nitrous oxide + 2 Fe(II)-[cytochrome c] + 2 H(+) [RHEA:43108]
  Cofactors: binuclear copper center (CuA), [4Cu-S] cluster, Ca(2+)
  Location: Periplasm
  Function: Nitrous-oxide reductase is part of a bacterial respiratory system which is activated under anaerobic conditions in the presence of nitrate or nitrous oxide.

Pathway: nitrate reduction (denitrification) (nitrogen metabolism) in Ralstonia nicotianae (strain ATCC BAA-1114 / GMI1000) (Ralstonia solanacearum).
